Cyromazine
KEGG compound C14147
Also called: Cyclopropylmelamine; 2-Cyclopropylamino-4,6-diamino-s-triazine

Properties
- Formula: C6H10N6
- Exact mass: 166.0967
- Mol weight: 166.18

Reactions
- Cyromazine + H2O <=> N-Cyclopropylammeline + Ammonia (R06970, EC 3.5.4.-)

Pathways
- Atrazine degradation (map00791)
- Microbial metabolism in diverse environments (map01120)

Classification
- Pesticides > Pesticides > Insect growth regulators > Chitin synthesis inhibitors

Comment
- Same as: D07767

Cross-references
- CAS: 66215-27-8
- PubChem: 7846959
- ChEBI: 30260
- PDB-CCD: AX3[PDBj]
- NIKKAJI: J18.757G
